Organism: Pseudomonas aeruginosa PAO1
Location: Unknown
General function: proteolysis
Specific function: zinc ion binding, metallocarboxypeptidase activity

## Gene Ontology
Function: zinc ion binding; metallocarboxypeptidase activity
Process: proteolysis

Protein: hypothetical protein (PA3054)